# PhnF regulon

Organism: Bradyrhizobium japonicum USDA 110
Source: RegPrecise 3
Regulator type: Transcription factor
Regulation mode: repressor
Size: 9 genes in 2 operons
Method: comparative genomics reconstruction; positions are relative to the first gene's start codon

Regulated operons:
- phnG-phnH-phnI-phnJ-phnK-phnL-phnM-phnN. Site: TTGTCTACTATCATAGACAA at 6 (score 6). Genes: phnG (blr1221): Methylphosphonate degradation complex, carbon-phosphorus lyase subunit PhnG; phnH (blr1222): Methylphosphonate degradation complex, carbon-phosphorus lyase subunit PhnH; phnI (blr1223): Methylphosphonate degradation complex, carbon-phosphorus lyase subunit PhnI; phnJ (blr1224): Methylphosphonate degradation complex, carbon-phosphorus lyase subunit PhnJ; phnK (blr1225): Methylphosphonate degradation complex, carbon-phosphorus lyase subunit PhnK; phnL (blr1226): Methylphosphonate degradation complex, carbon-phosphorus lyase subunit PhnL; phnM (blr1227): Alpha-D-ribose-1-methylphosphonate-5-triphosphate hydrolase; phnN (blr1228): Ribose 1,5-bisphosphokinase activity (phosphoribosyl diphosphate forming).
- phnF. Site: TTGTCTATGATAGTAGACAA at -88 (score 6). Genes: phnF (bll1220): Transcriptional regulator for phosphonate utilization, GntR family.

Biological process: Phosphonate utilization
Regulator family: GntR/Others
Regulator locus tag: bll1220
Regulog: PhnF - Rhizobiales
